MNXR108699: (S)-4-hydroxymandelate racemase

Reaction: (S)-4-hydroxymandelate (MNXM1301) = (R)-4-hydroxymandelate (MNXM7946)
Mass and charge balanced.
Compounds:
- (S)-4-hydroxymandelate (MNXM1301; chebi:17210), C8H7O4, charge -1, SMILES O=C([O-])[C@@H](O)C1=CC=C(O)C=C1
- (R)-4-hydroxymandelate (MNXM7946; chebi:27996), C8H7O4, charge -1, SMILES O=C([O-])[C@H](O)C1=CC=C(O)C=C1
EC numbers: 5.1.2.2 (mandelate racemase)

The same reaction in each source database:
- KEGG R04161 ((S)-4-hydroxymandelate racemase): (S)-4-Hydroxymandelate <=> (R)-4-Hydroxymandelate
- MetaCyc HYDROXY-MANDELATE-RACEMASE-RXN (hydroxymandelate racemase): (S)-4-hydroxymandelate <= (R)-4-hydroxymandelate
- ModelSEED rxn02904 ((S)-4-Hydroxymandelate racemase; R04161; hydroxymandelate racemase): (S)-4-Hydroxymandelate = (R)-4-Hydroxymandelate
